# asparagine synthetase A (Aspartate--ammonia ligase, asnA, UniProt P00963)

Organism: Escherichia coli K-12
EC: 6.3.1.1
Copies in the complex: 2

## Function
Involved in nucleotide binding. ATP + L-aspartate + NH(3) = AMP + diphosphate + L-asparagine.

## Reactions catalysed
L-Aspartic acid + Adenosine triphosphate + Ammonium => L-Asparagine + Adenosine monophosphate + Pyrophosphate + Hydrogen Ion